microRNA: hsa-miR-6501-5p
Species: Mus musculus
Database: miRTarBase
Content: experimentally tested microRNA to target interactions; genes are those of the organism named

Weak evidence from HITS-CLIP聽, PMID 24038734 (2):
- Osbpl10 (oxysterol binding protein-like 10)
- Vmp1 (vacuole membrane protein 1)
